Reactions and enzymes of one metabolic pathway
- ornithine decarboxylase (EC 4.1.1.17) [Homo sapiens ODC1; Mus musculus Odc1; Saccharomyces cerevisiae S288C SPE1; Escherichia coli K-12 speC, speF]; arginine decarboxylase (EC 4.1.1.19) [Escherichia coli K-12 adiA, speA; Arabidopsis thaliana ADC1, ADC2; Bacillus subtilis subsp. subtilis str. 168 speA]: L-arginine = agmatine + CO2
   note: natural substrates
   ids: KEGG R00566; MetaCyc ARGDECARBOX-RXN; SABIO-RK 594; BRENDA BR279
- arginase (EC 3.5.3.1) [Homo sapiens ARG1, ARG2, AGMAT; Mus musculus Arg1, Arg2, Agmat; Saccharomyces cerevisiae S288C CAR1; Arabidopsis thaliana ARGAH1, ARGAH2; Bacillus subtilis subsp. subtilis str. 168 rocF]; agmatinase (EC 3.5.3.11) [Escherichia coli K-12 speB; Arabidopsis thaliana ARGAH1, ARGAH2; Bacillus subtilis subsp. subtilis str. 168 speB]: agmatine + H2O = putrescine + urea
   note: natural substrates
   ids: KEGG R01157; MetaCyc AGMATIN-RXN; SABIO-RK 595; BRENDA BR26108
Gene names in square brackets are Swiss-Prot proteins with that EC number.

Pathway: L-arginine degradation III (arginine decarboxylase/agmatinase pathway) (MetaCyc pathway; reactions matched in BKMS-react)